MNXR156783: Glutarate exchange

Reaction: glutarate [side 1] = glutarate [side 2]
Mass and charge balanced. Transport between compartments.

The same reaction in each source database:
- BiGG EX_glutar_e (Glutarate exchange): Glutarate [model boundary] = Glutarate [extracellular]
- BiGG GLUTARte (Transport of Glutarate, Extracellular): Glutarate [extracellular] = Glutarate [cytosol]
- BiGG GLUTARtex (Glutarate transport via diffusion extracellular to periplasm): Glutarate [periplasm] = Glutarate [extracellular]
- Rhea 76251: glutarate(in) = glutarate(out)
- VMH GLUTARte: Glutarate [cytosol] => Glutarate [extracellular]
- VMH GLUTARtex: Glutarate [extracellular] => Glutarate [periplasm]
